BioModels MODEL2211030001: Masison2022 - Cellular ferritin iron storage

Annotated as: GO:0006880

This is a small model of ferritin iron sequestration kinetics. The model’s parameter values were determined from published kinetic and binding experiments and the model was validated against independent data not used in its construction. Beyond its utility to investigate properties of ferritin iron sequestration itself, we propose this model to be used as a building block for larger models of iron metabolism in a variety of specific cell types.

Compartments: cell (size 1.4e-12) CL:0000003

Species
- LIP: initial 1e-05; CHEBI:29033. LIP stands for "labile iron pool"
- FT-cage: symbol FT_cage; initial 5e-09; GO:0008043; CHEBI:82594
- core: initial 7.5e-06; CHEBI:192761
- DFP: initial 0

Reactions
1. Fe oxidation: 2 LIP => DFP
   modifier: FT-cage (raises the rate)
   rate = c2 * Hill_modified_for_Fe_oxidation__1(kcat, H, FT_cage, LIP, n, Km, rO)
   with kcat = 591, n = 1.3, Km = 0.00035
2. core formation: DFP => 2 core
   modifier: core
   rate = c2 * Rate_Law_for_core_formation_no_L(k1, DFP, core, k2, k3, n, m, atoms_per_cage_transient)
   with k1 = 0.101564, k2 = 5e-06, k3 = 0.0046458, n = 4, m = 8
3. Fe reduction: DFP => 2 LIP
   rate = c2 * k1 * DFP
   with k1 = 0.2605
4. nucleation: 2 DFP => 4 core
   modifiers: FT-cage (raises the rate), core
   rate = c2 * Rate_Law_for_nucleation_w__inhibition(k1, DFP, FT_cage, L, rN, ki, n, core)
   with k1 = 5e+07, ki = 0.000461598, n = 4
5. FT degradation: FT-cage => (nothing)
   rate = c2 * k_FTlysis * FT_cage
6. FT degradation core release: core => LIP
   modifier: FT-cage
   rate = c2 * k_FTlysis * core
7. FT expression: (nothing) => FT-cage
   rate = c2 * function_5(v)
   with v = 6.015e-14

Rules and equations
- L = 24 - H
- degradation_rate_ratio = FT_degradation_core_release / FT_degradation
- atoms_per_cage_transient = core * quantity_to_number_factor * c2 / (FT_cage * quantity_to_number_factor * c2)
- k_core_degradation = k_FTlysis * atoms_per_cage_transient

Functions
- function_5(v) = v
- Hill_modified_for_Fe_oxidation__1(kcat, H, FT, S, n, Km, rO) = kcat * (H + rO) / (24 + rO) * FT * S^n / (Km^n + S^n)
- Rate_Law_for_nucleation_w__inhibition(k1, S, M, L, rN, ki, n, I) = k1 * S^2 * M * (L + rN) / (24 + rN) * ki^n / (ki^n + I^n)
- Rate_Law_for_core_formation_no_L(k1, S, M, k2, k3, n, m, x) = k1 * S * M / (k2 + S) * k3^n / (k3^n + M^n) * (4300^m - x^m) / 4300^m

Parameters
H = 4; atoms_per_cage_initial (atoms-per-cage_initial) = 1500; rN = 50; rO = 2; k_FTlysis = 1.203e-05; quantity_to_number_factor (quantity to number factor) = 6.02214e+23

Initial assignments
- core = atoms_per_cage_initial * FT_cage